ANO10: pathway-derived functional interactions
Reactome functional interaction network. Organism: Homo sapiens.

ANO10 acts on [activation] TMPRSS2.
ANO10 is acted on by [activation] CLCA1, CLCA2, CLCA4.